Data on one enzyme class from the literature (BRENDA)
Reaction: 2 alpha-D-glucose 1-phosphate + H2O = maltose + 2 phosphate

Schilling, N. Characterization of maltose biosynthesis from alpha-D-gluccose-1-phosphate in Spinacia oleracea L. (1982), Planta, 154, 87-93.
Organisms: Spinacia oleracea
Natural substrates and products: alpha-D-glucose 1-phosphate + alpha-D-glucose 1-phosphate -> maltose + phosphate + phosphate
Substrates and products: exchange of phosphate group of alpha-D-glucose 1-phosphate with phosphate is possible, neither maltose 1-phosphate nor free phosphate can be detected as an intermediate
Inhibitors (-): ADPglucose (strong); ATP; beta-D-glucose 1-phosphate; D-glucono-1,5-lactone (competitive); GDPglucose (strong); phosphate; UDPglucose (strong)
KM: 1.5 mM for alpha-D-glucose 1-phosphate
Source tissue: cotyledon
Molecular weight: 95000 Da (gel filtration)
pH optimum: 6.8
pH range: 6.2-7.5 (30% of maximal activity at pH 6.2, 45% of maximal activity at pH 7.5)
Stability: during purification addition of 15 mM alpha-D-glucose 1-phosphate to the isolation buffer is necessary for stabilization; purification has to be carried out at 4°C
Purification: partial

Enzyme: EC 2.4.1.139: maltose synthase.
Class: Transferases > Glycosyltransferases > Hexosyltransferases
Synonyms: synthase, maltose
Schilling 1982, Protein: spinach